A drug

## Properties
  Formula: C48H78O19
  Exact mass: 958.5137
  Mol weight: 959.12

## Efficacy
  Vascular protectant, Wound healing

This drug is Asiaticoside.
KEGG drug D07576
Also called: Madecassol (TN)

## Comment
  Drug acting on the complex of varicose symptoms
  Same as: C15428

## Cross-references
  CAS: 16830-15-2
  PubChem: 96024442
  ChEBI: 79928
  LigandBox: D07576
  NIKKAJI: J13.965C
